A compound

[Properties]
- Formula: C4H7N2O3R(C2H2NOR)n

[Reactions]
- this compound + 2 Ascorbate + Oxygen <=> [Peptide]-(2S)-2-hydroxyglycine + 2 Monodehydroascorbate + H2O (R03912, EC 1.14.17.3)

This compound is [Peptide]-glycine.
KEGG compound C02303
Also called: Peptidylglycine

[Cross-references]
- PubChem: 5357
